bixin biosynthesis

Source: MetaCyc pathway diagram

Processes:
1. all-trans-lycopene + 2 O2 => 2 sulcatone + bixin aldehyde
   catalysed by: lycopene cleavage oxygenase
2. 2 H2O + bixin aldehyde + 2 NAD+ => norbixin + 4 H+ + 2 NADH
   catalysed by: BiADH
3. SAM + norbixin => SAH + bixin
   catalysed by: bixin methyltransferase / norbixin methyltransferase
4. bixin + SAM => SAH + bixin dimethyl ester
   catalysed by: bixin methyltransferase / norbixin methyltransferase

Identifier: PWY-5305
